GNPNAT1 (Homo sapiens): relations recorded in Comparative Toxicogenomics Database
Pathway Commons computed the links between genes from records about chemicals. Many just mean that two genes share a chemical or a treatment in the cited papers.

GNPNAT1 has its state changed by AQP7 [PMID 11972053, 32406909]; AQP9 [PMID 11972053, 19341753, 32406909]; AS3MT [PMID 28537708, 32406909]; CTSL [PMID 23968587, 32406909]; GSTO1 [PMID 16930657, 32406909]; OGA; PNP [PMID 12928150, 19248796, 32406909]; SLCO1B1 [PMID 16479312, 32406909].
GNPNAT1 is affected by 17beta-estradiol [PMID 31614463]; Bisphenol B [PMID 34186270]; Lactic Acid [PMID 30851411]; aflatoxin B1 [PMID 27153756]; all-trans-retinoic acid [PMID 16604517, 21934132, 23724009, 33167477]; aristolochic acid A [PMID 33212167]; arsenite(3-) [PMID 32406909]; bisphenol F [PMID 34186270]; cadmium dichloride [PMID 24527689]; cobalt dichloride [PMID 19320972]; cyclosporin A [PMID 25562108]; diazinon [PMID 22964155]; enzyme inhibitor [PMID 23301498]; ivermectin [PMID 32959892]; leflunomide [PMID 28988120]; methyl methanesulfonate [PMID 23649840]; paracetamol [PMID 21420995]; sodium arsenite [PMID 20371982]; valproic acid [PMID 23179753, 23527032, 29154799].
GNPNAT1 is in a complex with G3BP1.